Possible Homo sapiens genes, matched automatically to the figure's text: PGS1, PGP, EPHA2

Caption: (A) CL biosynthesis occurs exclusively in the mitochondria. CL precursor, PA, is transported from the OMM to the IMM via Ups1/Mdm35 to initiate the CL biosynthetic pathway. PA is converted to PG through three subsequent enzyme-catalyzed reactions by Tam41, Pgs1, and Gep4. Crd1 biosynthesizes nascent CL (CLp) from PG. CLp must then be remodeled to form mature CL (CLm) through sequential deacylation and reacylation reactions catalyzed by Cld1 and Taz1, respectively. Taz1 is localized to the OMM and the IMM facing the IMS. (B) Structures of CLp, MLCL, and CLm. ATP, adenosine triphosphate; ADP, adenosine diphosphate; CTP, cytidine triphosphate; PPi, pyrophosphate; CDP-DAG, cytidine diphosphate-diacylglycerol; CMP, cytidine monophosphate; PA, phosphatidic acid; CLp, premature cardiolipin; CLm, mature cardiolipin; MLCL, monolysocardiolipin; PG, phosphatidylglycerol; PGP, phosphatidylglycerol phosphate; G3P, glycerol-3-phosphate; PL, phospholipid; FA, fatty acid; OMM, outer mitochondrial membrane; IMM, inner mitochondrial membrane; IMS, intermembrane space.
Paper: Mitochondrial dysfunctions in Barth syndrome. Sagnika Ghosh, et al. IUBMB Life. ;71(7):791-801. PMC6586490, F1
Pathway figure: Mitochondrial dysfunctions in Barth syndrome
